Curated chemical-gene interactions, Comparative Toxicogenomics Database (part 9 of 11)
Organism: Mus musculus

- [diethyl phthalate co-treated with Diethylhexyl Phthalate co-treated with diisononyl phthalate co-treated with the compound co-treated with diisobutyl phthalate co-treated with butylbenzyl phthalate] affects the expression of TMEM50B mRNA (PMID 39150890)
- [diethyl phthalate co-treated with Diethylhexyl Phthalate co-treated with diisononyl phthalate co-treated with the compound co-treated with diisobutyl phthalate co-treated with butylbenzyl phthalate] affects the expression of TMSB15B2 mRNA (PMID 39150890)
- [diethyl phthalate co-treated with Diethylhexyl Phthalate co-treated with diisononyl phthalate co-treated with the compound co-treated with diisobutyl phthalate co-treated with butylbenzyl phthalate] affects the expression of TMSB15L mRNA (PMID 39150890)
- [diethyl phthalate co-treated with Diethylhexyl Phthalate co-treated with diisononyl phthalate co-treated with the compound co-treated with diisobutyl phthalate co-treated with butylbenzyl phthalate] affects the expression of TMX1 mRNA (PMID 39150890)
- [alpha-Tocopherol co-treated with Nimodipine] inhibits the reaction [the compound results in increased expression of TNF protein] (PMID 30776390)
- alpha-Tocopherol inhibits the reaction [the compound results in increased expression of TNF protein] (PMID 30776390, 31712109)
- [bisphenol A co-treated with Diethylhexyl Phthalate co-treated with the compound co-treated with butylbenzyl phthalate co-treated with diethyl phthalate co-treated with di-n-octyl phthalate co-treated with diisodecyl phthalate co-treated with diisononyl phthalate] results in increased expression of TNF mRNA (PMID 35739755)
- [bisphenol A co-treated with Diethylhexyl Phthalate co-treated with the compound co-treated with butylbenzyl phthalate co-treated with diethyl phthalate co-treated with di-n-octyl phthalate co-treated with diisodecyl phthalate co-treated with diisononyl phthalate] results in increased expression of TNF protein (PMID 35739755)
- [bisphenol A co-treated with Diethylhexyl Phthalate co-treated with diethyl phthalate co-treated with diisononyl phthalate co-treated with di-n-octyl phthalate co-treated with the compound co-treated with butylbenzyl phthalate co-treated with diisodecyl phthalate] results in increased expression of TNF protein (PMID 37364641)
- Curcumin inhibits the reaction [the compound results in increased expression of TNF protein] (PMID 31712109)
- [the compound co-treated with Nanotubes, Carbon] results in increased expression of TNF protein (PMID 38285958)
- [diethyl phthalate co-treated with Diethylhexyl Phthalate co-treated with diisononyl phthalate co-treated with the compound co-treated with diisobutyl phthalate co-treated with butylbenzyl phthalate] affects the expression of TNFAIP6 mRNA (PMID 39150890)
- [diethyl phthalate co-treated with Diethylhexyl Phthalate co-treated with the compound co-treated with diisobutyl phthalate co-treated with diisononyl phthalate co-treated with butylbenzyl phthalate] results in decreased secretion of TNFRSF11B protein (PMID 38954831)
- 3-(4-methylphenylsulfonyl)-2-propenenitrile inhibits the reaction [the compound results in increased expression of TNFSF11 mRNA] (PMID 35605887)
- 3-(4-methylphenylsulfonyl)-2-propenenitrile inhibits the reaction [the compound results in increased expression of TNFSF11 protein] (PMID 35605887)
- the compound results in increased expression of and results in increased secretion of TNFSF11 protein (PMID 35605887)
- [diethyl phthalate co-treated with Diethylhexyl Phthalate co-treated with diisononyl phthalate co-treated with the compound co-treated with diisobutyl phthalate co-treated with butylbenzyl phthalate] affects the expression of TOB2 mRNA (PMID 39150890)
- [diethyl phthalate co-treated with Diethylhexyl Phthalate co-treated with diisononyl phthalate co-treated with the compound co-treated with diisobutyl phthalate co-treated with butylbenzyl phthalate] affects the expression of TOR4A mRNA (PMID 39150890)
- [bisphenol A co-treated with Diethylhexyl Phthalate co-treated with the compound co-treated with butylbenzyl phthalate co-treated with diethyl phthalate co-treated with di-n-octyl phthalate co-treated with diisodecyl phthalate co-treated with diisononyl phthalate] results in increased expression of and results in increased phosphorylation of TP53 protein (PMID 35739755)
- [bisphenol A co-treated with Diethylhexyl Phthalate co-treated with the compound co-treated with butylbenzyl phthalate co-treated with diethyl phthalate co-treated with di-n-octyl phthalate co-treated with diisodecyl phthalate co-treated with diisononyl phthalate] results in increased expression of TP53 mRNA (PMID 35739755)
- [diethyl phthalate co-treated with Diethylhexyl Phthalate co-treated with diisononyl phthalate co-treated with the compound co-treated with diisobutyl phthalate co-treated with butylbenzyl phthalate] affects the expression of TPI1 mRNA (PMID 39150890)
- [diethyl phthalate co-treated with the compound co-treated with diisobutyl phthalate co-treated with Diethylhexyl Phthalate co-treated with butylbenzyl phthalate co-treated with diisononyl phthalate] results in decreased expression of TRAF3 mRNA (PMID 39947446)
- [diethyl phthalate co-treated with Diethylhexyl Phthalate co-treated with diisononyl phthalate co-treated with the compound co-treated with diisobutyl phthalate co-treated with butylbenzyl phthalate] affects the expression of TRAP1 mRNA (PMID 39150890)
- [diethyl phthalate co-treated with Diethylhexyl Phthalate co-treated with diisononyl phthalate co-treated with the compound co-treated with diisobutyl phthalate co-treated with butylbenzyl phthalate] affects the expression of TRARG1 mRNA (PMID 39150890)
- [diethyl phthalate co-treated with Diethylhexyl Phthalate co-treated with diisononyl phthalate co-treated with the compound co-treated with diisobutyl phthalate co-treated with butylbenzyl phthalate] affects the expression of TRIB1 mRNA (PMID 39150890)
- [diethyl phthalate co-treated with Diethylhexyl Phthalate co-treated with diisononyl phthalate co-treated with the compound co-treated with diisobutyl phthalate co-treated with butylbenzyl phthalate] affects the expression of TRIM6 mRNA (PMID 39150890)
- TRP53 protein affects the susceptibility to the compound (PMID 21868749)
- [the compound co-treated with Ovalbumin] results in increased expression of TRPV1 protein (PMID 38157815)
- olcegepant inhibits the reaction [[the compound co-treated with Ovalbumin] results in increased expression of TRPV1 protein] (PMID 38157815)
- [diethyl phthalate co-treated with Diethylhexyl Phthalate co-treated with diisononyl phthalate co-treated with the compound co-treated with diisobutyl phthalate co-treated with butylbenzyl phthalate] affects the expression of TTYH3 mRNA (PMID 39150890)
- [diethyl phthalate co-treated with Diethylhexyl Phthalate co-treated with diisononyl phthalate co-treated with the compound co-treated with diisobutyl phthalate co-treated with butylbenzyl phthalate] affects the expression of TUBB3 mRNA (PMID 39150890)
- [diethyl phthalate co-treated with Diethylhexyl Phthalate co-treated with diisononyl phthalate co-treated with the compound co-treated with diisobutyl phthalate co-treated with butylbenzyl phthalate] affects the expression of TUBB4A mRNA (PMID 39150890)
- [diethyl phthalate co-treated with Diethylhexyl Phthalate co-treated with diisononyl phthalate co-treated with the compound co-treated with diisobutyl phthalate co-treated with butylbenzyl phthalate] affects the expression of TXNIP mRNA (PMID 39150890)
- [diethyl phthalate co-treated with Diethylhexyl Phthalate co-treated with diisononyl phthalate co-treated with the compound co-treated with diisobutyl phthalate co-treated with butylbenzyl phthalate] affects the expression of TXNRD1 mRNA (PMID 39150890)
- [diethyl phthalate co-treated with the compound co-treated with diisobutyl phthalate co-treated with Diethylhexyl Phthalate co-treated with butylbenzyl phthalate co-treated with diisononyl phthalate] results in decreased expression of UCP1 mRNA (PMID 37021957)
- [the compound results in increased abundance of monobutyl phthalate] which affects the expression of UGT1A6A mRNA (PMID 34175954)
- [diethyl phthalate co-treated with Diethylhexyl Phthalate co-treated with diisononyl phthalate co-treated with the compound co-treated with diisobutyl phthalate co-treated with butylbenzyl phthalate] affects the expression of UNC5D mRNA (PMID 39150890)
- [diethyl phthalate co-treated with Diethylhexyl Phthalate co-treated with diisononyl phthalate co-treated with the compound co-treated with diisobutyl phthalate co-treated with butylbenzyl phthalate] affects the expression of USP18 mRNA (PMID 39150890)
- [diethyl phthalate co-treated with Diethylhexyl Phthalate co-treated with diisononyl phthalate co-treated with the compound co-treated with diisobutyl phthalate co-treated with butylbenzyl phthalate] affects the expression of VAMP5 mRNA (PMID 39150890)
- [Diethylhexyl Phthalate co-treated with the compound co-treated with butylbenzyl phthalate co-treated with 4-nonylphenol co-treated with 4-tert-octylphenol] results in decreased expression of VDAC2 mRNA (PMID 30698749)
- [diethyl phthalate co-treated with Diethylhexyl Phthalate co-treated with diisononyl phthalate co-treated with the compound co-treated with diisobutyl phthalate co-treated with butylbenzyl phthalate] affects the expression of VEGFD mRNA (PMID 39150890)
- [diethyl phthalate co-treated with Diethylhexyl Phthalate co-treated with diisononyl phthalate co-treated with the compound co-treated with diisobutyl phthalate co-treated with butylbenzyl phthalate] affects the expression of VGLL4 mRNA (PMID 39150890)
- [diethyl phthalate co-treated with Diethylhexyl Phthalate co-treated with diisononyl phthalate co-treated with the compound co-treated with diisobutyl phthalate co-treated with butylbenzyl phthalate] affects the expression of VOPP1 mRNA (PMID 39150890)
- [the compound co-treated with Diethylhexyl Phthalate co-treated with butylbenzyl phthalate] affects the expression of WDR6 protein (PMID 38995844)
- [diethyl phthalate co-treated with Diethylhexyl Phthalate co-treated with diisononyl phthalate co-treated with the compound co-treated with diisobutyl phthalate co-treated with butylbenzyl phthalate] affects the expression of WDR92 mRNA (PMID 39150890)
- [diethyl phthalate co-treated with Diethylhexyl Phthalate co-treated with diisononyl phthalate co-treated with the compound co-treated with diisobutyl phthalate co-treated with butylbenzyl phthalate] affects the expression of WFS1 mRNA (PMID 39150890)
- [diethyl phthalate co-treated with Diethylhexyl Phthalate co-treated with diisononyl phthalate co-treated with the compound co-treated with diisobutyl phthalate co-treated with butylbenzyl phthalate] results in increased expression of WNT4 mRNA (PMID 40323316)
- [diethyl phthalate co-treated with Diethylhexyl Phthalate co-treated with diisononyl phthalate co-treated with the compound co-treated with diisobutyl phthalate co-treated with butylbenzyl phthalate] results in increased expression of WNT5B mRNA (PMID 40323316)
- [diethyl phthalate co-treated with Diethylhexyl Phthalate co-treated with diisononyl phthalate co-treated with the compound co-treated with diisobutyl phthalate co-treated with butylbenzyl phthalate] results in increased expression of WNT7A mRNA (PMID 40323316)
- [diethyl phthalate co-treated with Diethylhexyl Phthalate co-treated with diisononyl phthalate co-treated with the compound co-treated with diisobutyl phthalate co-treated with butylbenzyl phthalate] results in increased expression of WNT8B mRNA (PMID 40323316)
- [diethyl phthalate co-treated with Diethylhexyl Phthalate co-treated with diisononyl phthalate co-treated with the compound co-treated with diisobutyl phthalate co-treated with butylbenzyl phthalate] results in increased expression of WNT9A mRNA (PMID 40323316)
- [diethyl phthalate co-treated with Diethylhexyl Phthalate co-treated with diisononyl phthalate co-treated with the compound co-treated with diisobutyl phthalate co-treated with butylbenzyl phthalate] results in increased expression of WT1 mRNA (PMID 40323316)
- [diethyl phthalate co-treated with Diethylhexyl Phthalate co-treated with diisononyl phthalate co-treated with the compound co-treated with diisobutyl phthalate co-treated with butylbenzyl phthalate] affects the expression of XDH mRNA (PMID 39150890)
- [diethyl phthalate co-treated with Diethylhexyl Phthalate co-treated with diisononyl phthalate co-treated with the compound co-treated with diisobutyl phthalate co-treated with butylbenzyl phthalate] affects the expression of ZBTB8B mRNA (PMID 39150890)
- [Diethylhexyl Phthalate co-treated with the compound co-treated with butylbenzyl phthalate co-treated with 4-nonylphenol co-treated with 4-tert-octylphenol] results in increased expression of ZCCHC11 mRNA (PMID 28611354)
- [diethyl phthalate co-treated with Diethylhexyl Phthalate co-treated with diisononyl phthalate co-treated with the compound co-treated with diisobutyl phthalate co-treated with butylbenzyl phthalate] affects the expression of ZDHHC23 mRNA (PMID 39150890)
- [diethyl phthalate co-treated with Diethylhexyl Phthalate co-treated with diisononyl phthalate co-treated with the compound co-treated with diisobutyl phthalate co-treated with butylbenzyl phthalate] affects the expression of ZFP280B mRNA (PMID 39150890)
- [diethyl phthalate co-treated with Diethylhexyl Phthalate co-treated with diisononyl phthalate co-treated with the compound co-treated with diisobutyl phthalate co-treated with butylbenzyl phthalate] affects the expression of ZFP330 mRNA (PMID 39150890)
- [diethyl phthalate co-treated with Diethylhexyl Phthalate co-treated with diisononyl phthalate co-treated with the compound co-treated with diisobutyl phthalate co-treated with butylbenzyl phthalate] affects the expression of ZFP467 mRNA (PMID 39150890)
- [diethyl phthalate co-treated with Diethylhexyl Phthalate co-treated with diisononyl phthalate co-treated with the compound co-treated with diisobutyl phthalate co-treated with butylbenzyl phthalate] affects the expression of ZFP503 mRNA (PMID 39150890)
- [diethyl phthalate co-treated with Diethylhexyl Phthalate co-treated with diisononyl phthalate co-treated with the compound co-treated with diisobutyl phthalate co-treated with butylbenzyl phthalate] affects the expression of ZFP791 mRNA (PMID 39150890)

Effects on cell and tissue processes:
- the compound results in increased abscission, in Testis, Germ Cells (PMID 34280466)
- [the compound results in increased abscission] which results in decreased establishment of Sertoli cell barrier, in Testis, Germ Cells (PMID 34280466)
- the compound results in increased acetyl-CoA biosynthetic process, in Blood, Plasma, Liver (PMID 33167028)
- the compound results in increased activation of cysteine-type endopeptidase activity, in Seminiferous Tubules (PMID 29029336)
- [Diethylhexyl Phthalate co-treated with the compound co-treated with butylbenzyl phthalate co-treated with 4-nonylphenol co-treated with 4-tert-octylphenol] results in increased activation of cysteine-type endopeptidase activity, in Seminiferous Tubules (PMID 29029336)
- the compound results in increased activation of cysteine-type endopeptidase activity involved in apoptotic process, in CA1 Region, Hippocampal, Neurons (PMID 33336902)
- Nimodipine inhibits the reaction [the compound results in increased activation of cysteine-type endopeptidase activity involved in apoptotic process], in CA1 Region, Hippocampal, Neurons (PMID 33336902)
- the compound promotes the reaction [[Streptozocin co-treated with Dietary Fats] results in decreased activation of protein kinase B activity], in Pancreas (PMID 29526571)
- L 783281 inhibits the reaction [the compound promotes the reaction [[Streptozocin co-treated with Dietary Fats] results in decreased activation of protein kinase B activity]], in Pancreas (PMID 29526571)
- [diethyl phthalate co-treated with Diethylhexyl Phthalate co-treated with the compound co-treated with diisononyl phthalate co-treated with diisobutyl phthalate co-treated with butylbenzyl phthalate] results in decreased androstenedione secretion, in Ovarian Follicle (PMID 28013214)
- the compound results in decreased antral ovarian follicle growth, in Ovarian Follicle, Cells, Cultured (PMID 28486587)
- [diethyl phthalate co-treated with Diethylhexyl Phthalate co-treated with the compound co-treated with diisononyl phthalate co-treated with diisobutyl phthalate co-treated with butylbenzyl phthalate] results in decreased antral ovarian follicle growth, in Ovarian Follicle (PMID 28013214)
- the compound results in increased apoptotic body, in Neocortex, Neurons, Cells, Cultured (PMID 27581038)
- the compound results in increased apoptotic chromosome condensation, in Seminiferous Tubules, Germ Cells (PMID 29029336)
- [Diethylhexyl Phthalate co-treated with the compound co-treated with butylbenzyl phthalate co-treated with 4-nonylphenol co-treated with 4-tert-octylphenol] results in increased apoptotic chromosome condensation, in Seminiferous Tubules, Germ Cells (PMID 29029336)
- [Diethylhexyl Phthalate co-treated with the compound co-treated with butylbenzyl phthalate co-treated with 4-nonylphenol co-treated with 4-tert-octylphenol] results in increased apoptotic chromosome condensation, in Testis (PMID 28611354)
- [[Diethylhexyl Phthalate co-treated with the compound co-treated with butylbenzyl phthalate co-treated with 4-nonylphenol co-treated with 4-tert-octylphenol] results in increased apoptotic chromosome condensation] which results in increased activity of CASP3 protein, in Testis (PMID 28611354)
- AKT1 protein affects the reaction [AKT activator SC79 inhibits the reaction [the compound results in increased apoptotic process]], in Spermatocytes, Cell Line, Transformed (PMID 30952838)
- AKT activator SC79 inhibits the reaction [the compound results in increased apoptotic process], in Spermatocytes, Cell Line, Transformed (PMID 30952838)
- AKT activator SC79 inhibits the reaction [the compound results in increased apoptotic process], in Testis (PMID 30952838)
- [alpha-Tocopherol co-treated with Nimodipine] inhibits the reaction [the compound results in increased apoptotic process], in CA1 Region, Hippocampal, Neurons (PMID 30776390)
- alpha-Tocopherol inhibits the reaction [the compound results in increased apoptotic process], in CA1 Region, Hippocampal, Neurons (PMID 30776390)
- the compound results in increased apoptotic process, in Testis (PMID 28295950, 30952838)
- the compound results in increased apoptotic process, in Spermatocytes, Cell Line, Transformed (PMID 30910607, 30952838)
- the compound results in increased apoptotic process, in CA1 Region, Hippocampal, Neurons (PMID 30776390)
- the compound results in increased apoptotic process, in Spermatogonia, Stem Cells, Cell Line, Transformed (PMID 35605887)
- the compound results in increased apoptotic process, in Kidney (PMID 33729022)
- the compound results in increased apoptotic process, in Ovarian Follicle, Cells, Cultured (PMID 28486587)
- [the compound results in increased apoptotic process] which results in decreased expression of BCL2 protein, in Spermatogonia, Stem Cells, Cell Line, Transformed (PMID 35605887)
- [the compound results in increased apoptotic process] which results in increased cleavage of CASP3 protein, in Spermatogonia, Stem Cells, Cell Line, Transformed (PMID 35605887)
- [the compound results in increased apoptotic process] which results in increased expression of BAX protein, in Spermatogonia, Stem Cells, Cell Line, Transformed (PMID 35605887)
- Melatonin inhibits the reaction [the compound results in increased apoptotic process], in Spermatocytes, Cell Line, Transformed (PMID 30910607)
- MK 2206 inhibits the reaction [AKT activator SC79 inhibits the reaction [the compound results in increased apoptotic process]], in Spermatocytes, Cell Line, Transformed (PMID 30952838)
- MK 2206 inhibits the reaction [AKT activator SC79 inhibits the reaction [the compound results in increased apoptotic process]], in Testis (PMID 30952838)
- NFE2L2 protein affects the reaction [the compound results in increased apoptotic process], in Spermatocytes, Cell Line, Transformed (PMID 30910607)
- Nimodipine inhibits the reaction [the compound results in increased apoptotic process], in CA1 Region, Hippocampal, Neurons (PMID 30776390)
- sulforaphane inhibits the reaction [the compound results in increased apoptotic process], in Testis (PMID 28295950)
- the compound results in decreased ATP biosynthetic process, in Spermatocytes, Cell Line, Transformed (PMID 30910607)
- Melatonin inhibits the reaction [the compound results in decreased ATP biosynthetic process], in Spermatocytes, Cell Line, Transformed (PMID 30910607)
- NFE2L2 protein affects the reaction [the compound results in decreased ATP biosynthetic process], in Spermatocytes, Cell Line, Transformed (PMID 30910607)
- the compound affects ATP metabolic process, in Ovarian Follicle, Cells, Cultured (PMID 28486587)
- [the compound affects ATP metabolic process] which results in decreased abundance of Adenosine Triphosphate, in Ovarian Follicle, Cells, Cultured (PMID 28486587)
- [Diethylhexyl Phthalate co-treated with diisononyl phthalate co-treated with diisobutyl phthalate co-treated with the compound co-treated with diethyl phthalate co-treated with butylbenzyl phthalate] affects ATP metabolic process, in Epididymis, Spermatozoa (PMID 33711355)
- [[Diethylhexyl Phthalate co-treated with diisononyl phthalate co-treated with diisobutyl phthalate co-treated with the compound co-treated with diethyl phthalate co-treated with butylbenzyl phthalate] affects ATP metabolic process] which results in decreased abundance of Adenosine Triphosphate, in Epididymis, Spermatozoa (PMID 33711355)
- [the compound results in increased autophagosome organization] which results in increased autophagosome, in Oocytes (PMID 37277016)
- the compound results in increased autophagosome organization, in Oocytes (PMID 37277016)
- [diethyl phthalate co-treated with the compound co-treated with diisobutyl phthalate co-treated with Diethylhexyl Phthalate co-treated with butylbenzyl phthalate co-treated with diisononyl phthalate] results in increased blood vessel development, in Adipose Tissue, White (PMID 37021957)
- [diethyl phthalate co-treated with the compound co-treated with diisobutyl phthalate co-treated with Diethylhexyl Phthalate co-treated with butylbenzyl phthalate co-treated with diisononyl phthalate] results in increased blood vessel development, in Adipose Tissue, Brown (PMID 37021957)
- [Diethylhexyl Phthalate co-treated with diisononyl phthalate co-treated with diisobutyl phthalate co-treated with the compound co-treated with diethyl phthalate co-treated with butylbenzyl phthalate] results in increased cAMP-dependent protein kinase activity, in Epididymis, Spermatozoa (PMID 33711355)
- the compound results in decreased cell death, in Connective Tissue, Cell Line (PMID 20650509)
- [Diethylhexyl Phthalate co-treated with diisononyl phthalate co-treated with diisobutyl phthalate co-treated with the compound co-treated with diethyl phthalate co-treated with butylbenzyl phthalate] results in increased cell death, in Epididymis, Spermatozoa (PMID 33711355)
- AKT1 protein affects the reaction [AKT activator SC79 inhibits the reaction [the compound results in decreased cell population proliferation]], in Spermatocytes, Cell Line, Transformed (PMID 30952838)
- AKT activator SC79 inhibits the reaction [the compound results in decreased cell population proliferation], in Spermatocytes, Cell Line, Transformed (PMID 30952838)
- AKT activator SC79 inhibits the reaction [the compound results in decreased cell population proliferation], in Testis (PMID 30952838)
- the compound results in decreased cell population proliferation, in Leydig Cells (PMID 28295950)
- the compound results in decreased cell population proliferation, in Spermatocytes, Cell Line, Transformed (PMID 30952838)
- the compound results in decreased cell population proliferation, in Testis (PMID 30952838)
- MK 2206 inhibits the reaction [AKT activator SC79 inhibits the reaction [the compound results in decreased cell population proliferation]], in Spermatocytes, Cell Line, Transformed (PMID 30952838)
- MK 2206 inhibits the reaction [AKT activator SC79 inhibits the reaction [the compound results in decreased cell population proliferation]], in Testis (PMID 30952838)
- AKT1 protein affects the reaction [AKT activator SC79 inhibits the reaction [the compound results in decreased cellular metabolic process]], in Spermatocytes, Cell Line, Transformed (PMID 30952838)
- AKT activator SC79 inhibits the reaction [the compound results in decreased cellular metabolic process], in Spermatocytes, Cell Line, Transformed (PMID 30952838)
- the compound results in decreased cellular metabolic process, in Spermatocytes, Cell Line, Transformed (PMID 30952838)
- the compound results in decreased cellular metabolic process, in Neocortex, Neurons, Cells, Cultured (PMID 27581038)
- MK 2206 inhibits the reaction [AKT activator SC79 inhibits the reaction [the compound results in decreased cellular metabolic process]], in Spermatocytes, Cell Line, Transformed (PMID 30952838)
- [bisphenol A co-treated with Diethylhexyl Phthalate co-treated with the compound co-treated with butylbenzyl phthalate co-treated with diethyl phthalate co-treated with di-n-octyl phthalate co-treated with diisodecyl phthalate co-treated with diisononyl phthalate] results in decreased cholesterol homeostasis, in Liver (PMID 35739755)
- [the compound co-treated with Nanotubes, Carbon] results in decreased cholesterol homeostasis, in Blood, Liver (PMID 38285958)
- the compound affects creatinine metabolic process, in Serum (PMID 33729022)
- [the compound affects creatinine metabolic process] which results in increased abundance of Creatinine, in Serum (PMID 33729022)
- the compound promotes the reaction [Fluorescein-5-isothiocyanate results in increased dendritic cell migration], in Lymph Nodes (PMID 29198882)
- the compound results in increased dendritic cell migration, in Skin, Dendritic Cells (PMID 30503584)
- the compound results in increased dendritic spine, in Brain, CA3 Region, Hippocampal (PMID 35278568)
- Curcumin inhibits the reaction [[the compound results in increased detection of oxidative stress] which results in increased abundance of Reactive Oxygen Species], in Kidney (PMID 33729022)
- the compound results in increased detection of oxidative stress, in Ovary (PMID 37277016)
- the compound results in increased detection of oxidative stress, in Kidney (PMID 33729022)
- [the compound results in increased detection of oxidative stress] which results in increased abundance of Malondialdehyde, in Ovary (PMID 37277016)
- [the compound results in increased detection of oxidative stress] which results in increased abundance of Malondialdehyde, in Kidney (PMID 33729022)
- [the compound results in increased detection of oxidative stress] which results in increased abundance of Reactive Oxygen Species, in Ovary (PMID 37277016)
- [the compound results in increased detection of oxidative stress] which results in increased abundance of Reactive Oxygen Species, in Kidney (PMID 33729022)
- Melatonin inhibits the reaction [[the compound results in increased detection of oxidative stress] which results in increased abundance of Malondialdehyde], in Ovary (PMID 37277016)
- Melatonin inhibits the reaction [[the compound results in increased detection of oxidative stress] which results in increased abundance of Reactive Oxygen Species], in Ovary (PMID 37277016)
- the compound results in decreased DNA methylation, in Germ Cells (PMID 30952838)
- the compound affects DNA-methyltransferase activity, in Uterus, Cell Nucleus (PMID 31956671)

Compound: Dibutyl Phthalate (MeSH D003993)
